A biochemical reaction

Equation:
Long-chain acyl-CoA + H2O <=> Long-chain fatty acid + CoA

Compounds:
- H2O (C00001, H2O)
- CoA (C00010, C21H36N7O16P3S)
- Long-chain fatty acid (C00638, C3H5O2R)
- Long-chain acyl-CoA (C02843, C23H38N7O17P3S(CH2)2n)

Substrate-product pairs:
- CoA / Long-chain acyl-CoA (RC00004)

Pathways:
- Fatty acid elongation (map00062)
- Metabolic pathways (map01100)
- Biosynthesis of secondary metabolites (map01110)

This reaction is long-chain fatty-acyl-CoA hydrolase.
KEGG reaction R09450

Enzymes:
- palmitoyl-CoA hydrolase (EC 3.1.2.2)

Orthologs:
- acyl-coenzyme A thioesterase 1/2/4 (ACOT1_2_4, K01068): human ACOT2, ACOT7, ACOT4, ACOT1; budding yeast TES1; Arabidopsis AT1G01710, AT4G00520
- acyl-coenzyme A thioesterase THEM4 (THEM4, CTMP, K16339): human THEM4
- acyl-coenzyme A thioesterase 7 (ACOT7, K17360): human ACOT7
- acyl-coenzyme A thioesterase THEM5 (THEM5, K22554): human THEM5
- acyl-coenzyme A thioesterase MBLAC2 (MBLAC2, K28199): human MBLAC2

Cross-references:
- RHEA: 67683
